Pathway: siroheme biosynthesis
Organism: Escherichia coli (strain SE11)

Class: Porphyrin-containing compound metabolism

Sub-pathway: precorrin-2 from uroporphyrinogen III
Step 1 of 1: Siroheme synthase, gene cysG (ECSE_3630), UniProt B6I2S7, EC 2.1.1.107, 1.3.1.76, 4.99.1.4
  uroporphyrinogen III + 2 S-adenosyl-L-methionine = precorrin-2 + 2 S-adenosyl-L-homocysteine + H(+) [RHEA:32459]
  precorrin-2 + NAD(+) = sirohydrochlorin + NADH + 2 H(+) [RHEA:15613]
  siroheme + 2 H(+) = sirohydrochlorin + Fe(2+) [RHEA:24360]
  Evidence for the pathway: by sequence model

Sub-pathway: sirohydrochlorin from precorrin-2
Step 1 of 1: Siroheme synthase, gene cysG (ECSE_3630), UniProt B6I2S7, EC 2.1.1.107, 1.3.1.76, 4.99.1.4
  uroporphyrinogen III + 2 S-adenosyl-L-methionine = precorrin-2 + 2 S-adenosyl-L-homocysteine + H(+) [RHEA:32459]
  precorrin-2 + NAD(+) = sirohydrochlorin + NADH + 2 H(+) [RHEA:15613]
  siroheme + 2 H(+) = sirohydrochlorin + Fe(2+) [RHEA:24360]
  Evidence for the pathway: by sequence model

Sub-pathway: siroheme from sirohydrochlorin
Step 1 of 1: Siroheme synthase, gene cysG (ECSE_3630), UniProt B6I2S7, EC 2.1.1.107, 1.3.1.76, 4.99.1.4
  uroporphyrinogen III + 2 S-adenosyl-L-methionine = precorrin-2 + 2 S-adenosyl-L-homocysteine + H(+) [RHEA:32459]
  precorrin-2 + NAD(+) = sirohydrochlorin + NADH + 2 H(+) [RHEA:15613]
  siroheme + 2 H(+) = sirohydrochlorin + Fe(2+) [RHEA:24360]
  Function: Multifunctional enzyme that catalyzes the SAM-dependent methylations of uroporphyrinogen III at position C-2 and C-7 to form precorrin-2 via precorrin-1. Then it catalyzes the NAD-dependent ring dehydrogenation of precorrin-2 to yield sirohydrochlorin. Finally, it catalyzes the ferrochelation of sirohydrochlorin to yield siroheme.
  Evidence for the pathway: by sequence model
